PAP1 (SGD:S000001710)
Organism: Saccharomyces cerevisiae S288C
Type: Gene Ontology causal activity model

Annotated activities:
- PAP1 acts in mRNA 3'-end processing [PMID 8524265]
- PAP1 acts in sno(s)RNA 3'-end processing [PMID 18951092]
- PAP1 has poly(A) RNA polymerase activity [PMID 1840648]
Other statements:
- PAP1 (part of mRNA cleavage and polyadenylation specificity factor complex) [PMID 12819204]